Text mining of the figure suggests these Homo sapiens genes: BAX, IFNG, PIAS1, SOCS1, IRF1, IRF9, GIP, PSMB8

Caption: IPA canonical pathway, “Interferon signalling”.
Paper: Susceptibility to disease (tropical theileriosis) is associated with differential expression of host genes that possess motifs recognised by a pathogen DNA binding protein. Stephen D. Larcombe, et al. PLoS One. 2022;17(1):e0262051. PMC8782480, F4
Pathway figure: IPA canonical pathway, “Interferon signalling”
